Terbinafine
Homo sapiens, Comparative Toxicogenomics Database, MeSH D000077291

Terbinafine results in decreased activity of protein:
- CYP1A1, CYP1B1 (PMID 33814510)
- CYP2D6 (PMID 24894748)
- KCNH2 (PMID 28551711)

Terbinafine results in decreased expression of mRNA:
- IL4, IL5 (PMID 11886533)
- MMP2, MMP9 (PMID 17172416)

Terbinafine results in increased expression of protein:
- CXCL8, TNF (PMID 20816994)

Terbinafine results in decreased secretion of protein:
- IL4, IL5 (PMID 11886533)

Terbinafine results in increased phosphorylation of protein:
- MAPK1, MAPK3 (PMID 20816994)

Terbinafine results in decreased phosphorylation of protein:
- PTK2, PXN (PMID 17172416)

Terbinafine results in increased localization of protein:
- RHOA, RHOC (PMID 17172416)

Terbinafine results in increased expression of mRNA:
- CYP3A4 (PMID 36356836)

Terbinafine results in decreased expression of protein:
- RHOB (PMID 17172416)

Interactions in context:
- Dinoprostone deficiency inhibits the reaction [Terbinafine inhibits the reaction [TNF protein results in increased expression of CCL2 mRNA]] (PMID 16784723)
- Dinoprostone deficiency inhibits the reaction [Terbinafine inhibits the reaction [TNF protein results in increased expression of CCL2 protein]] (PMID 16784723)
- PTGER2 protein promotes the reaction [Terbinafine inhibits the reaction [TNF protein results in increased expression of CCL2 protein]] (PMID 16784723)
- PTGER3 protein promotes the reaction [Terbinafine inhibits the reaction [TNF protein results in increased expression of CCL2 protein]] (PMID 16784723)
- Terbinafine inhibits the reaction [TNF protein results in increased expression of CCL2 mRNA] (PMID 16784723)
- Terbinafine inhibits the reaction [TNF protein results in increased expression of CCL2 protein] (PMID 16784723)
- Dinoprostone deficiency inhibits the reaction [Terbinafine inhibits the reaction [TNF protein results in increased expression of CCL27 mRNA]] (PMID 16784723)
- Dinoprostone deficiency inhibits the reaction [Terbinafine inhibits the reaction [TNF protein results in increased expression of CCL27 protein]] (PMID 16784723)
- PTGER2 protein promotes the reaction [Terbinafine inhibits the reaction [TNF protein results in increased expression of CCL27 protein]] (PMID 16784723)
- PTGER3 protein promotes the reaction [Terbinafine inhibits the reaction [TNF protein results in increased expression of CCL27 protein]] (PMID 16784723)
- Terbinafine inhibits the reaction [TNF protein results in increased expression of CCL27 mRNA] (PMID 16784723)
- Terbinafine inhibits the reaction [TNF protein results in increased expression of CCL27 protein] (PMID 16784723)
- Dinoprostone deficiency inhibits the reaction [Terbinafine inhibits the reaction [TNF protein results in increased expression of CCL5 mRNA]] (PMID 16784723)
- Dinoprostone deficiency inhibits the reaction [Terbinafine inhibits the reaction [TNF protein results in increased expression of CCL5 protein]] (PMID 16784723)
- PTGER2 protein promotes the reaction [Terbinafine inhibits the reaction [TNF protein results in increased expression of CCL5 protein]] (PMID 16784723)
- PTGER3 protein promotes the reaction [Terbinafine inhibits the reaction [TNF protein results in increased expression of CCL5 protein]] (PMID 16784723)
- Terbinafine inhibits the reaction [[Poly I-C co-treated with IL4 protein] results in increased expression of CCL5 mRNA] (PMID 23688403)
- Terbinafine inhibits the reaction [TNF protein results in increased expression of CCL5 mRNA] (PMID 16784723)
- Terbinafine inhibits the reaction [TNF protein results in increased expression of CCL5 protein] (PMID 16784723)
- Terbinafine inhibits the reaction [Biological Products results in increased expression of CXCL10 mRNA] (PMID 24471457)
- Terbinafine inhibits the reaction [Biological Products results in increased expression of CXCL10 protein] (PMID 24471457)
- Terbinafine inhibits the reaction [[Poly I-C co-treated with IL4 protein] results in increased expression of CXCL8 mRNA] (PMID 23688403)
- U 0126 inhibits the reaction [Terbinafine results in increased expression of CXCL8 protein] (PMID 20816994)
- [Terbinafine results in decreased activity of CYP2D6 protein] inhibits the reaction [CYP2D6 protein results in increased metabolism of Metoprolol] (PMID 24894748)
- CYP3A4 protein results in increased susceptibility to Terbinafine (PMID 21540358)
- Terbinafine inhibits the reaction [GSTP1 protein results in increased metabolism of 1-chloro-2,4-dinitrobenzene-glutathione conjugate] (PMID 23769903)
- HLA-A gene polymorphism affects the susceptibility to Terbinafine (PMID 28043905)
- 1-Methyl-3-isobutylxanthine inhibits the reaction [Terbinafine results in decreased expression of IL4 mRNA] (PMID 11886533)
- 1-Methyl-3-isobutylxanthine inhibits the reaction [Terbinafine results in decreased secretion of IL4 protein] (PMID 11886533)
- 4-(5H-dibenzo(a,d)cyclohepten-5-ylidene)-1-(4-(2H-tetrazol-5-yl)butyl)piperidine inhibits the reaction [Terbinafine inhibits the reaction [[Poly I-C co-treated with IL4 protein] results in decreased secretion of 15-deoxy-delta(12,14)-prostaglandin J2]] (PMID 23688403)
- 4-(5H-dibenzo(a,d)cyclohepten-5-ylidene)-1-(4-(2H-tetrazol-5-yl)butyl)piperidine inhibits the reaction [Terbinafine inhibits the reaction [[Poly I-C co-treated with IL4 protein] results in decreased secretion of Prostaglandin D2]] (PMID 23688403)
- 4-(5H-dibenzo(a,d)cyclohepten-5-ylidene)-1-(4-(2H-tetrazol-5-yl)butyl)piperidine inhibits the reaction [Terbinafine inhibits the reaction [[Poly I-C co-treated with IL4 protein] results in increased expression of TSLP mRNA]] (PMID 23688403)
- 4-(5H-dibenzo(a,d)cyclohepten-5-ylidene)-1-(4-(2H-tetrazol-5-yl)butyl)piperidine inhibits the reaction [Terbinafine inhibits the reaction [[Poly I-C co-treated with IL4 protein] results in increased expression of TSLP protein]] (PMID 23688403)
- Bucladesine inhibits the reaction [Terbinafine results in decreased expression of IL4 mRNA] (PMID 11886533)
- Bucladesine inhibits the reaction [Terbinafine results in decreased secretion of IL4 protein] (PMID 11886533)
- Colforsin inhibits the reaction [Terbinafine results in decreased expression of IL4 mRNA] (PMID 11886533)
- Colforsin inhibits the reaction [Terbinafine results in decreased secretion of IL4 protein] (PMID 11886533)
- Terbinafine inhibits the reaction [[Poly I-C co-treated with IL4 protein] results in decreased secretion of 15-deoxy-delta(12,14)-prostaglandin J2] (PMID 23688403)
- Terbinafine inhibits the reaction [[Poly I-C co-treated with IL4 protein] results in decreased secretion of Prostaglandin D2] (PMID 23688403)
- Terbinafine inhibits the reaction [[Poly I-C co-treated with IL4 protein] results in increased degradation of NFKBIA protein] (PMID 23688403)
- Terbinafine inhibits the reaction [[Poly I-C co-treated with IL4 protein] results in increased expression of TSLP mRNA] (PMID 23688403)
- Terbinafine inhibits the reaction [[Poly I-C co-treated with IL4 protein] results in increased expression of TSLP protein] (PMID 23688403)
- Terbinafine inhibits the reaction [[Poly I-C co-treated with IL4 protein] results in increased secretion of Thromboxane B2] (PMID 23688403)
- Terbinafine promotes the reaction [[Poly I-C co-treated with IL4 protein] results in increased secretion of Dinoprostone] (PMID 23688403)
- 1-Methyl-3-isobutylxanthine inhibits the reaction [Terbinafine results in decreased expression of IL5 mRNA] (PMID 11886533)
- 1-Methyl-3-isobutylxanthine inhibits the reaction [Terbinafine results in decreased secretion of IL5 protein] (PMID 11886533)
- Bucladesine inhibits the reaction [Terbinafine results in decreased expression of IL5 mRNA] (PMID 11886533)
- Bucladesine inhibits the reaction [Terbinafine results in decreased secretion of IL5 protein] (PMID 11886533)
- Colforsin inhibits the reaction [Terbinafine results in decreased expression of IL5 mRNA] (PMID 11886533)
- Colforsin inhibits the reaction [Terbinafine results in decreased secretion of IL5 protein] (PMID 11886533)
- NFE2L2 protein affects the susceptibility to Terbinafine (PMID 21540358)
- PTGER2 protein results in increased susceptibility to Terbinafine (PMID 16784723)
- PTGER3 protein results in increased susceptibility to Terbinafine (PMID 16784723)
- Terbinafine inhibits the reaction [Biological Products results in increased phosphorylation of and results in increased activity of STAT1 protein] (PMID 24471457)
- Terbinafine inhibits the reaction [TNF protein results in increased secretion of Thromboxane B2] (PMID 16784723)
- Terbinafine promotes the reaction [TNF protein results in increased secretion of Dinoprostone] (PMID 16784723)
- U 0126 inhibits the reaction [Terbinafine results in increased expression of TNF protein] (PMID 20816994)

Effects on cell and tissue processes:
- Terbinafine results in decreased activation of protein kinase A activity, in T-Lymphocytes, Cells, Cultured (PMID 11886533)
- Terbinafine results in increased cAMP catabolic process, in T-Lymphocytes, Cells, Cultured (PMID 11886533)
- Terbinafine results in increased positive regulation of cyclic-nucleotide phosphodiesterase activity, in T-Lymphocytes, Cells, Cultured (PMID 11886533)
- 4-(5H-dibenzo(a,d)cyclohepten-5-ylidene)-1-(4-(2H-tetrazol-5-yl)butyl)piperidine inhibits the reaction [Terbinafine inhibits the reaction [[Poly I-C co-treated with IL4 protein] results in increased positive regulation of NF-kappaB transcription factor activity]], in Foreskin, Keratinocytes, Cells, Cultured (PMID 23688403)
- Dinoprostone deficiency inhibits the reaction [Terbinafine inhibits the reaction [TNF protein results in increased positive regulation of NF-kappaB transcription factor activity]], in Foreskin, Keratinocytes, Cells, Cultured (PMID 16784723)
- PTGER2 protein promotes the reaction [Terbinafine inhibits the reaction [TNF protein results in increased positive regulation of NF-kappaB transcription factor activity]], in Foreskin, Keratinocytes, Cells, Cultured (PMID 16784723)
- PTGER3 protein promotes the reaction [Terbinafine inhibits the reaction [TNF protein results in increased positive regulation of NF-kappaB transcription factor activity]], in Foreskin, Keratinocytes, Cells, Cultured (PMID 16784723)
- Terbinafine inhibits the reaction [[Poly I-C co-treated with IL4 protein] results in increased positive regulation of NF-kappaB transcription factor activity], in Foreskin, Keratinocytes, Cells, Cultured (PMID 23688403)
- Terbinafine inhibits the reaction [TNF protein results in increased positive regulation of NF-kappaB transcription factor activity], in Foreskin, Keratinocytes, Cells, Cultured (PMID 16784723)
- Terbinafine results in increased positive regulation of prostaglandin secretion, in Foreskin, Keratinocytes, Cells, Cultured (PMID 23688403, 24471457)
- [Terbinafine results in increased positive regulation of prostaglandin secretion] which results in increased secretion of 15-deoxy-delta(12,14)-prostaglandin J2, in Foreskin, Keratinocytes, Cells, Cultured (PMID 23688403)
- [Terbinafine results in increased positive regulation of prostaglandin secretion] which results in increased secretion of 15-deoxyprostaglandin J2, in Foreskin, Keratinocytes, Cells, Cultured (PMID 24471457)
- [Terbinafine results in increased positive regulation of prostaglandin secretion] which results in increased secretion of Dinoprost, in Foreskin, Keratinocytes, Cells, Cultured (PMID 23688403, 24471457)
- [Terbinafine results in increased positive regulation of prostaglandin secretion] which results in increased secretion of Dinoprostone, in Foreskin, Keratinocytes, Cells, Cultured (PMID 23688403, 24471457)
- [Terbinafine results in increased positive regulation of prostaglandin secretion] which results in increased secretion of Prostaglandin D2, in Foreskin, Keratinocytes, Cells, Cultured (PMID 23688403, 24471457)
- Terbinafine inhibits the reaction [Biological Products results in increased thromboxane transport], in Foreskin, Keratinocytes, Cells, Cultured (PMID 24471457)
- Terbinafine inhibits the reaction [[Biological Products results in increased thromboxane transport] which results in increased secretion of Thromboxane B2], in Foreskin, Keratinocytes, Cells, Cultured (PMID 24471457)
- Terbinafine results in decreased thromboxane transport, in Foreskin, Keratinocytes, Cells, Cultured (PMID 23688403)
- [Terbinafine results in decreased thromboxane transport] which results in decreased secretion of Thromboxane B2, in Foreskin, Keratinocytes, Cells, Cultured (PMID 23688403)
